Gene expression of Mkp3 ( FGF signaling pathway )

Organism: Homo sapiens
Source: INOH (Pathway Commons 12) IEV_0003353

References, PMID: 15082862, 16111545

Steps in order:

Step 1. Translocation
Equation: Mkp3 (IGS_0000040) (RNA) [nucleus] → Mkp3 (IGS_0000040) (RNA) [cytosol]
References, PMID: 15082862, 16111545
Leads to: step 2

Step 2. Translation
Template: Mkp3 (IGS_0000040) (RNA)
Product: Mkp3 (Dusp6)
Compartment: cytosol
References, PMID: 15082862, 16111545

Genes (1): IGS_0000040
Mus musculus genes: Dusp6